D-arabinofuranose (cpd37083) in ModelSEED biochemistry

formula C5H10O5, charge 0; SMILES OC[C@H]1OC(O)[C@@H](O)[C@@H]1O; InChIKey HMFHBZSHGGEWLO-ZRMNMSDTSA-N

MetaCyc D-arabinofuranose

Consumed in:
- NAD + D-arabinofuranose <=> NADH + H+ + D-Arabinono-1,4-lactone (rxn40775, EC 1.1.1.116)
- NAD-P-OR-NOP + D-arabinofuranose <=> H+ + D-Arabinono-1,4-lactone + NADH-P-OR-NOP (rxn44521, EC 1.1.1.117)
- D-arabinofuranose <=> D-Arabinose (rxn45810)
- NADP + D-arabinofuranose <=> NADPH + H+ + D-Arabinono-1,4-lactone (rxn46027)